Microvesicles (part 1 of 2)
Organism: Homo sapiens
Source: Vesiclepedia, vesicle

Members (5878):
- 2, A1BG, A2M, AACS, AADAC, AAGAB, AAK1, AAMP, AANAT, AARS1, AARS2, AASDHPPT, AATF, ABAT, ABCA1, ABCA12, ABCA13, ABCA2, ABCA3, ABCA4, ABCA7, ABCA9, ABCB1, ABCB4, ABCB7, ABCC1, ABCC2, ABCC3, ABCC4, ABCC9, ABCD1, ABCD3, ABCE1, ABCF1, ABCF2, ABCF3, ABCG2, ABHD10, ABHD12, ABHD14B, ABHD16A, ABI1, ABI2, ABI3, ABI3BP, ABL2, ABO, ABR, ABRACL, ABRAXAS2
- ACAA1, ACAA2, ACACA, ACACB, ACAD9, ACADL, ACADM, ACADS, ACADSB, ACADVL, ACAP2, ACAT1, ACAT2, ACD, ACE, ACE2, ACHE, ACLY, ACO1, ACO2, ACOT1, ACOT13, ACOT7, ACOT9, ACOX1, ACOX3, ACP1, ACP2, ACP3, ACP5, ACP6, ACP7, ACR, ACRV1, ACSF2, ACSF3, ACSL1, ACSL3, ACSL4, ACSL5, ACSL6, ACSM6, ACSS2, ACTA1, ACTA2, ACTB, ACTBL2, ACTC1, ACTG1, ACTG2
- ACTL6A, ACTN1, ACTN2, ACTN3, ACTN4, ACTR10, ACTR1A, ACTR1B, ACTR2, ACTR3, ACTR3B, ACTR3C, ACTR5, ACVR1, ACVR1B, ACVR2A, ACVR2B, ACVRL1, ACY1, ACYP1, ACYP2, ADA, ADA2, ADAM10, ADAM12, ADAM15, ADAM17, ADAM29, ADAM8, ADAM9, ADAMTS12, ADAMTS13, ADAMTS19, ADAMTS2, ADAMTS4, ADAMTS5, ADAMTSL1, ADAMTSL2, ADAMTSL4, ADAR, ADARB1, ADARB2, ADCY1, ADCY2, ADCY3, ADCY5, ADCY6, ADCY7, ADCY8, ADCY9
- ADCYAP1, ADCYAP1R1, ADD1, ADD2, ADD3, ADGB, ADGRE2, ADGRE5, ADGRG1, ADGRL2, ADGRV1, ADH1A, ADH1B, ADH1C, ADH4, ADH5, ADH6, ADH7, ADIRF, ADK, ADM, ADNP2, ADORA1, ADORA2A, ADORA2B, ADORA3, ADPGK, ADPRH, ADRA1A, ADRA1B, ADRA1D, ADRA2A, ADRA2B, ADRA2C, ADRB1, ADRB2, ADRB3, ADRM1, ADSL, ADSS2, AEBP1, AFAP1, AFAP1L2, AFDN, AFF3, AFF4, AFG3L2, AFM, AFP, AGAP2
- AGFG2, AGK, AGL, AGO1, AGO2, AGPAT1, AGPAT3, AGPS, AGR2, AGR3, AGRN, AGT, AGTPBP1, AHCY, AHCYL1, AHCYL2, AHNAK, AHNAK2, AHSA1, AHSG, AIDA, AIFM1, AIMP1, AIMP2, AIP, AK1, AK2, AK3, AKAP1, AKAP11, AKAP12, AKAP13, AKAP14, AKAP3, AKAP4, AKAP5, AKAP9, AKR1A1, AKR1B1, AKR1B10, AKR1B15, AKR1C1, AKR1C2, AKR1C3, AKR1C4, AKR1D1, AKR7A2, AKR7A3, AKT1S1, ALAD
- ALB, ALCAM, ALDH16A1, ALDH18A1, ALDH1A1, ALDH1A2, ALDH1A3, ALDH1B1, ALDH1L1, ALDH1L2, ALDH2, ALDH3A2, ALDH3B1, ALDH4A1, ALDH7A1, ALDH9A1, ALDOA, ALDOB, ALDOC, ALG1, ALG13, ALG2, ALOX12, ALOX15, ALOX15B, ALOX5, ALPG, ALPI, ALPK2, ALPL, ALPP, ALYREF, AMBP, AMER1, AMPD2, AMPD3, AMY1A, AMY1B, AMY1C, AMY2A, AMY2B, ANAPC2, ANG, ANGPTL2, ANGPTL6, ANK1, ANK2, ANK3, ANKFY1, ANKH
- ANKIB1, ANKRD11, ANKRD12, ANKRD13A, ANKRD17, ANKRD20A1, ANKRD20A4P, ANKRD22, ANKRD24, ANKRD30B, ANKRD36, ANKRD44, ANKRD53, ANKRD62, ANKRD7, ANLN, ANO1, ANO6, ANO9, ANP32A, ANP32B, ANPEP, ANTXR1, ANTXR2, ANXA1, ANXA11, ANXA13, ANXA2, ANXA2P2, ANXA3, ANXA4, ANXA5, ANXA6, ANXA7, ANXA8, AOC1, AOX1, AP1B1, AP1G1, AP1G2, AP1M1, AP1M2, AP1S1, AP1S2, AP2A1, AP2A2, AP2B1, AP2M1, AP2S1, AP3B1
- AP3B2, AP3D1, AP3M1, AP3S1, AP5B1, APAF1, APBB1IP, APCDD1, APCS, APEH, APEX1, APH1A, API5, APMAP, APOA1, APOA2, APOB, APOC1, APOC3, APOC4, APOD, APOE, APOF, APOH, APOL1, APOL2, APOM, APOOL, APP, APPL1, APPL2, APRT, APTX, AQP1, AQP2, AQP3, AQP9, ARAF, ARAP1, ARAP2, ARC, ARCN1, AREG, ARF1, ARF3, ARF4, ARF5, ARF6, ARFGAP3, ARFGEF1
- ARFGEF2, ARFIP1, ARG1, ARHGAP1, ARHGAP10, ARHGAP12, ARHGAP17, ARHGAP18, ARHGAP20, ARHGAP21, ARHGAP22, ARHGAP25, ARHGAP27, ARHGAP29, ARHGAP30, ARHGAP33, ARHGAP35, ARHGAP4, ARHGAP45, ARHGAP5, ARHGAP6, ARHGAP8, ARHGDIA, ARHGDIB, ARHGEF1, ARHGEF10L, ARHGEF12, ARHGEF16, ARHGEF19, ARHGEF2, ARHGEF26, ARHGEF39, ARHGEF40, ARHGEF6, ARHGEF7, ARID1A, ARID4A, ARID5B, ARL1, ARL13B, ARL15, ARL2, ARL3, ARL6IP1, ARL6IP5, ARL8A, ARL8B, ARMC3, ARMC9, ARMCX2
- ARMCX3, ARMCX5, ARMH3, ARMT1, ARPC1A, ARPC1B, ARPC2, ARPC3, ARPC4, ARPC5, ARPC5L, ARRB1, ARRB2, ARRDC1, ARSA, ARSB, ART3, ART4, ARVCF, ASAH1, ASAP1, ASAP2, ASCC2, ASCC3, ASH1L, ASIC1, ASIC2, ASIC4, ASL, ASNS, ASPH, ASPM, ASPRV1, ASPSCR1, ASS1, ATAD2, ATAD2B, ATAD3A, ATAD3B, ATAD5, ATG2A, ATG3, ATG4B, ATG4C, ATG7, ATG9A, ATIC, ATL1, ATL2, ATL3
- ATP10A, ATP11A, ATP11B, ATP11C, ATP12A, ATP13A1, ATP13A3, ATP13A4, ATP1A1, ATP1A2, ATP1A3, ATP1A4, ATP1B1, ATP1B3, ATP2A1, ATP2A2, ATP2A3, ATP2B1, ATP2B2, ATP2B3, ATP2B4, ATP4A, ATP5F1A, ATP5F1B, ATP5F1C, ATP5F1D, ATP5IF1, ATP5ME, ATP5MF, ATP5MG, ATP5MK, ATP5PB, ATP5PD, ATP5PF, ATP5PO, ATP6AP1, ATP6AP2, ATP6V0A1, ATP6V0A2, ATP6V0C, ATP6V0D1, ATP6V1A, ATP6V1B1, ATP6V1B2, ATP6V1C1, ATP6V1D, ATP6V1E1, ATP6V1F, ATP6V1G1, ATP6V1G2
- ATP6V1H, ATP7A, ATP8A1, ATP8B1, ATP9A, ATP9B, ATRN, ATRX, ATXN10, ATXN2L, AUP1, AURKB, AUTS2, AXIN1, AXL, AZGP1, AZU1, B2M, B3GAT3, B3GNT2, B3GNT5, B3GNT8, B4GALT1, B4GALT5, B4GAT1, BABAM1, BABAM2, BACH2, BAG2, BAG3, BAG5, BAG6, BAIAP2, BAIAP2L1, BAK1, BANF1, BANK1, BASP1, BAX, BAZ1A, BAZ1B, BCAM, BCAP29, BCAP31, BCAS1, BCAS3, BCAT1, BCCIP, BCL2L14, BCOR
- BCR, BDH1, BDH2, BDP1, BECN1, BEND5, BGN, BHMT, BHMT2, BICC1, BICD2, BID, BIN1, BIN2, BIN3, BIRC6, BLK, BLM, BLMH, BLOC1S1, BLOC1S3, BLTP2, BLVRA, BLVRB, BMP1, BMP15, BMP2K, BMP7, BMPR1A, BMS1, BNC1, BOD1L1, BOLA2, BPGM, BPIFA1, BPIFB1, BPIFB2, BPNT1, BPTF, BRAP, BRAT1, BRCA2, BRD1, BRI3BP, BRK1, BROX, BRPF1, BRWD1, BSG, BSPRY
- BST1, BST2, BTD, BTF3, BTF3L4, BTG3, BTK, BTN2A1, BTN3A3, BTNL2, BUB1B, BUB3, BZW1, BZW2, C11orf52, C11orf54, C12orf57, C16orf54, C16orf89, C17orf75, C19orf25, C1QB, C1QBP, C1QC, C1QTNF3, C1QTNF4, C1R, C1RL, C1S, C1orf198, C2, C2CD2L, C2CD5, C2orf72, C3, C4A, C4B, C4BPA, C4BPB, C5, C5AR1, C6, C6orf132, C7, C8A, C8B, C8G, C8orf82, C9, CA1
- CA12, CA2, CA3, CA4, CA9, CAB39, CAB39L, CACNA1C, CACNA1D, CACNA1F, CACNA2D1, CACYBP, CAD, CADM1, CADPS, CALB2, CALCRL, CALD1, CALHM2, CALHM5, CALM1, CALM2, CALM3, CALML3, CALML5, CALR, CALU, CAMK1, CAMK1D, CAMK2A, CAMK2B, CAMK2D, CAMK2G, CAMKK2, CAMP, CAMSAP1, CAND1, CAND2, CANT1, CANX, CAP1, CAP2, CAPG, CAPN1, CAPN15, CAPN2, CAPN5, CAPN7, CAPNS1, CAPNS2
- CAPRIN1, CAPS, CAPSL, CAPZA1, CAPZA2, CAPZB, CARD9, CARHSP1, CARM1, CARMIL1, CARMIL3, CARNS1, CARS1, CARS2, CASK, CASP1, CASP14, CASP2, CASP3, CASP6, CASS4, CAST, CAT, CAV1, CAV2, CAVIN1, CAVIN2, CAVIN3, CBARP, CBFA2T2, CBL, CBR1, CBR3, CBS, CBX3, CC2D1A, CC2D1B, CC2D2A, CCAR2, CCDC106, CCDC12, CCDC121, CCDC127, CCDC14, CCDC146, CCDC152, CCDC191, CCDC22, CCDC40, CCDC47
- CCDC50, CCDC51, CCDC57, CCDC6, CCDC60, CCDC66, CCDC7, CCDC73, CCDC80, CCDC81, CCDC86, CCDC88A, CCDC88B, CCDC88C, CCDC91, CCDC93, CCL15, CCL20, CCM2, CCN1, CCN2, CCN3, CCNE2, CCNY, CCNYL1, CCP110, CCR1, CCR5, CCRL2, CCS, CCT2, CCT3, CCT4, CCT5, CCT6A, CCT6B, CCT7, CCT8, CD101, CD109, CD14, CD151, CD177, CD180, CD19, CD1A, CD1B, CD1C, CD2, CD200R1
- CD207, CD209, CD22, CD226, CD247, CD248, CD274, CD276, CD28, CD2AP, CD300A, CD33, CD34, CD36, CD37, CD38, CD3D, CD3E, CD4, CD40, CD44, CD46, CD47, CD48, CD5, CD53, CD55, CD58, CD59, CD5L, CD6, CD63, CD68, CD70, CD74, CD80, CD81, CD82, CD84, CD86, CD8A, CD9, CD99, CDAN1, CDC37, CDC42, CDC42BPA, CDC42BPB, CDC42EP1, CDC5L
- CDCA8, CDCP1, CDH1, CDH11, CDH13, CDH15, CDH16, CDH17, CDH2, CDH23, CDH6, CDHR2, CDHR5, CDIPT, CDK1, CDK12, CDK13, CDK18, CDK2, CDK3, CDK5, CDK9, CDKL5, CDR2, CDS2, CDSN, CDV3, CDY1, CDYL, CEACAM1, CEACAM5, CEACAM6, CEL, CELF2, CEMIP, CEMIP2, CENPE, CENPF, CEP104, CEP128, CEP135, CEP152, CEP290, CEP350, CEP55, CERS5, CERS6, CES1, CES2, CETP
- CFAP100, CFAP221, CFAP44, CFAP46, CFAP69, CFAP70, CFB, CFD, CFH, CFI, CFL1, CFL2, CFLAR, CFP, CHADL, CHAMP1, CHCHD3, CHD1, CHD2, CHD3, CHD4, CHD5, CHD6, CHD7, CHI3L1, CHID1, CHKA, CHKB, CHL1, CHML, CHMP1B, CHMP2A, CHMP2B, CHMP3, CHMP4A, CHMP4B, CHMP4C, CHMP5, CHMP6, CHORDC1, CHP1, CHPF2, CHRM1, CHRM2, CHST3, CHUK, CIAO2A, CIAO2B, CIAPIN1, CIB1
- CILP, CILP2, CIP2A, CISD2, CIT, CKAP2L, CKAP4, CKAP5, CKB, CKM, CKMT1A, CKMT2, CLASP1, CLASP2, CLCA1, CLCA2, CLCA4, CLCN5, CLCN7, CLDN1, CLDN11, CLDN15, CLDN18, CLDN3, CLDN4, CLDN7, CLDND1, CLEC10A, CLEC11A, CLEC1B, CLEC3B, CLEC4M, CLIC1, CLIC2, CLIC3, CLIC4, CLIC5, CLIC6, CLINT1, CLIP1, CLMP, CLN5, CLNS1A, CLPTM1, CLPX, CLRN3, CLSTN1, CLSTN2, CLTA, CLTB
- CLTC, CLTCL1, CLU, CLUAP1, CLUH, CMBL, CMIP, CMPK1, CMSS1, CMTM6, CMTM7, CMTR1, CMYA5, CNBP, CNDP2, CNKSR3, CNN2, CNN3, CNNM2, CNNM3, CNNM4, CNOT1, CNOT10, CNOT9, CNP, CNPY3, CNRIP1, CNST, CNTN1, CNTNAP1, COA3, COASY, COCH, COG1, COG2, COG3, COG4, COG5, COL11A1, COL12A1, COL14A1, COL15A1, COL17A1, COL18A1, COL1A1, COL1A2, COL28A1, COL3A1, COL4A2, COL5A1
- COL5A2, COL6A1, COL6A2, COL6A3, COL6A6, COL9A2, COLEC10, COLEC12, COLGALT1, COMMD1, COMMD10, COMMD3, COMMD4, COMMD9, COMP, COMT, COPA, COPB1, COPB2, COPE, COPG1, COPG2, COPS2, COPS3, COPS4, COPS5, COPS6, COPS8, COPZ1, COQ6, CORO1A, CORO1B, CORO1C, CORO6, CORO7, COTL1, COX20, COX4I1, COX5A, COX5B, COX6B1, COX6C, COX7A2, CP, CPB2, CPD, CPE, CPLANE1, CPM, CPN2
- CPNE1, CPNE2, CPNE3, CPNE4, CPNE5, CPNE8, CPOX, CPPED1, CPQ, CPS1, CPSF1, CPSF3, CPSF7, CPT1A, CPT2, CPVL, CR1, CR2, CRABP1, CRABP2, CRB2, CREG1, CRIP1, CRIP2, CRISP1, CRISPLD1, CRISPLD2, CRK, CRKL, CRLF3, CRMP1, CROCC, CROT, CRP, CRTAC1, CRY1, CRYAB, CRYBG1, CRYBG3, CRYL1, CRYM, CRYZ, CS, CSDE1, CSE1L, CSF1R, CSF2RA, CSGALNACT1, CSGALNACT2, CSK
- CSMD3, CSNK1A1, CSNK1A1L, CSNK1G1, CSNK1G2, CSNK1G3, CSNK2A1, CSNK2A2, CSNK2A3, CSNK2B, CSPG4, CSRNP1, CSRP1, CSRP2, CST3, CST4, CST6, CSTA, CSTB, CSTF3, CTDP1, CTDSP1, CTDSPL, CTNNA1, CTNNA2, CTNNA3, CTNNB1, CTNND1, CTPS1, CTPS2, CTR9, CTSA, CTSB, CTSC, CTSD, CTSG, CTSH, CTSL, CTSS, CTSZ, CTTN, CTTNBP2, CTTNBP2NL, CUBN, CUL1, CUL2, CUL3, CUL4A, CUL4B, CUL5
- CUTA, CUX1, CXADR, CXCL12, CXCL8, CXCR2, CXCR4, CXXC1, CYB5A, CYB5B, CYB5R1, CYB5R3, CYBA, CYBB, CYBC1, CYBRD1, CYC1, CYCS, CYFIP1, CYFIP2, CYLC2, CYP20A1, CYP27A1, CYP2S1, CYP46A1, CYP51A1, CYP7B1, CYRIB, CYSTM1, CYTH1, CYTH2, CYTH3, CYTH4, DAAM1, DAAM2, DAB2, DAD1, DAG1, DAGLB, DAPK1, DARS1, DARS2, DAXX, DAZAP1, DAZAP2, DBF4, DBI, DBN1, DBNL, DBT
- DCAF15, DCBLD2, DCD, DCDC1, DCHS1, DCLK1, DCN, DCTD, DCTN1, DCTN2, DCTN3, DCTN4, DCTN6, DCTPP1, DCUN1D1, DCUN1D2, DCUN1D3, DCX, DCXR, DDAH1, DDAH2, DDB1, DDI2, DDOST, DDR1, DDR2, DDRGK1, DDT, DDTL, DDX1, DDX17, DDX18, DDX19A, DDX19B, DDX21, DDX23, DDX27, DDX39A, DDX39B, DDX3X, DDX3Y, DDX41, DDX42, DDX46, DDX47, DDX49, DDX5, DDX6, DDX60, DDX60L
- DECR1, DEF6, DEFA1B, DEFB1, DEGS1, DEK, DENND2C, DENND2D, DENND4B, DENND4C, DENND5A, DENR, DERA, DERL1, DES, DFFA, DGKA, DGKH, DGKI, DHCR7, DHFR, DHODH, DHRS11, DHRS2, DHRS4, DHRS7, DHRS7B, DHRS9, DHTKD1, DHX15, DHX16, DHX29, DHX30, DHX36, DHX57, DHX9, DIABLO, DIAPH1, DIAPH2, DICER1, DIDO1, DIP2A, DIP2B, DIP2C, DIRAS1, DIS3, DKC1, DLAT, DLC1, DLD
- DLG1, DLG2, DLG3, DLG5, DLGAP1, DLL4, DLST, DMBT1, DMD, DMPK, DMTN, DMXL1, DMXL2, DNAAF5, DNAH10, DNAH11, DNAH12, DNAH14, DNAH2, DNAH3, DNAH5, DNAH6, DNAH8, DNAH9, DNAJA1, DNAJA2, DNAJA3, DNAJA4, DNAJB1, DNAJB11, DNAJB2, DNAJB4, DNAJB6, DNAJC10, DNAJC11, DNAJC13, DNAJC19, DNAJC3, DNAJC5, DNAJC7, DNAJC9, DNASE1, DNASE1L1, DNASE2, DNM1, DNM1L, DNM2, DNM3, DNPEP, DNPH1
- DOCK1, DOCK10, DOCK11, DOCK2, DOCK4, DOCK5, DOCK6, DOCK7, DOCK8, DOCK9, DOK2, DOK3, DOK7, DONSON, DOP1B, DPAGT1, DPEP1, DPM1, DPM3, DPP3, DPP4, DPP7, DPP8, DPP9, DPY30, DPYD, DPYSL2, DPYSL3, DRC3, DRC7, DRG1, DRG2, DSC1, DSC2, DSC3, DSE, DSG1, DSG2, DSG3, DSP, DST, DSTN, DTD1, DTNB, DTYMK, DUOX1, DUSP29, DUSP3, DUT, DYM
- DYNC1H1, DYNC1I2, DYNC1LI1, DYNC1LI2, DYNC2H1, DYNC2I1, DYNLL1, DYNLL2, DYNLRB1, DYNLT1, DYRK4, DYSF, EBF3, EBNA1BP2, ECE1, ECH1, ECHDC1, ECHS1, ECI1, ECI2, ECM1, ECPAS, ECSIT, ECT2, EDAR, EDARADD, EDC4, EDF1, EDIL3, EDN1, EDNRA, EEA1, EEF1A1, EEF1A1P5, EEF1A2, EEF1B2, EEF1D, EEF1E1, EEF1G, EEF2, EEIG2, EEPD1, EFCAB5, EFCAB6, EFEMP1, EFEMP2, EFHD1, EFHD2, EFL1, EFNB1
- EFR3A, EFTUD2, EGF, EGFL6, EGFR, EHBP1, EHBP1L1, EHD1, EHD2, EHD3, EHD4, EHHADH, EHMT1, EIF1, EIF1AX, EIF1AY, EIF2A, EIF2AK2, EIF2B3, EIF2B4, EIF2B5, EIF2S1, EIF2S2, EIF2S3, EIF3A, EIF3B, EIF3C, EIF3CL, EIF3D, EIF3E, EIF3F, EIF3G, EIF3H, EIF3I, EIF3J, EIF3K, EIF3L, EIF3M, EIF4A1, EIF4A2, EIF4A3, EIF4B, EIF4E, EIF4ENIF1, EIF4G1, EIF4G2, EIF4G3, EIF4H, EIF5, EIF5A
- EIF5A2, EIF5AL1, EIF5B, EIF6, ELAC1, ELAC2, ELANE, ELAVL1, ELL, ELL2, ELMO1, ELMO2, ELMO3, ELOA, ELOA2, ELOB, ELOC, ELOVL1, ELP1, EMB, EMC1, EMC2, EMC3, EMC8, EMD, EMG1, EMILIN1, EMILIN2, EML2, EML3, EML4, EML5, EMP3, ENAH, ENDOD1, ENG, ENO1, ENO2, ENO3, ENOPH1, ENPEP, ENPP1, ENPP2, ENPP3, ENPP4, ENTPD1, ENTPD2, EP300, EP400, EPB41
- EPB41L1, EPB41L2, EPB41L3, EPB41L4A, EPB41L5, EPB42, EPCAM, EPG5, EPHA1, EPHA10, EPHA2, EPHA5, EPHA6, EPHA7, EPHA8, EPHB1, EPHB2, EPHB3, EPHB4, EPHX1, EPHX2, EPN1, EPPK1, EPRS1, EPS15, EPS15L1, EPS8, EPS8L1, EPS8L2, EPS8L3, EPX, ERAP1, ERAP2, ERBB2, ERBB3, ERBB4, ERBIN, ERC1, ERC2, ERCC4, ERCC5, ERCC6, ERCC6L2, ERGIC1, ERH, ERLIN1, ERLIN2, ERMAP, ERMN, ERO1A
- ERP29, ERP44, ERRFI1, ESAM, ESCO2, ESD, ESR1, ESYT1, ESYT2, ESYT3, ETF1, ETFA, ETFB, ETFDH, ETHE1, EVA1A, EVA1B, EVI2B, EVL, EVPL, EWSR1, EXOC1, EXOC2, EXOC3, EXOC4, EXOC5, EXOC6, EXOC6B, EXOC7, EXOC8, EXOSC6, EXT1, EXT2, EZH2, EZR, F10, F11R, F12, F13A1, F2, F3, F5, F7, F8A3, F9, FAAH, FAAH2, FABP1, FABP2, FABP3
- FABP4, FABP5, FAF2, FAH, FAHD1, FAM111B, FAM114A2, FAM120A, FAM131B, FAM135A, FAM151A, FAM161B, FAM168B, FAM169BP, FAM171A1, FAM174A, FAM177A1, FAM181A, FAM184B, FAM186A, FAM193B, FAM220A, FAM234A, FAM25C, FAM3C, FAM47B, FAM81A, FAM83F, FAM83H, FAM91A1, FAN1, FANCB, FANCD2, FANCI, FANCM, FAP, FAR1, FARP1, FARP2, FARSA, FARSB, FAS, FASLG, FASN, FAT1, FAT2, FAT3, FAT4, FBL, FBLN1
- FBLN5, FBN1, FBN2, FBP1, FBP2, FBXO5, FBXO6, FBXO7, FCER1G, FCER2, FCGBP, FCGR1A, FCGR2B, FCGR2C, FCGR3A, FCGRT, FCHO2, FCN2, FCN3, FCSK, FDPS, FEN1, FER1L6, FERMT1, FERMT2, FERMT3, FES, FETUB, FGA, FGB, FGD2, FGD4, FGD5, FGD6, FGF1, FGF11, FGF13, FGF17, FGF19, FGF2, FGFBP1, FGG, FGL2, FGR, FH, FHAD1, FHL1, FHL2, FHOD1, FHOD3
- FIBP, FIG4, FILIP1, FIP1L1, FIS1, FKBP10, FKBP15, FKBP1A, FKBP2, FKBP3, FKBP4, FKBP5, FKBP8, FKBP9, FLG, FLG2, FLII, FLNA, FLNB, FLNC, FLOT1, FLOT2, FLRT2, FLRT3, FLT4, FLVCR1, FLVCR2, FMN1, FMN2, FMNL1, FMNL2, FMNL3, FN1, FN3K, FN3KRP, FNBP1, FNDC3B, FNTA, FOCAD, FOLH1, FOLR1, FOLR2, FOXE1, FOXS1, FREM2, FRK, FRMPD4, FRY, FRYL, FSCN1
- FSIP1, FSTL1, FTH1, FTL, FTO, FTSJ3, FUBP1, FUBP3, FUCA1, FUCA2, FUS, FXR1, FYB1, FYCO1, FYN, G3BP1, G3BP2, G6PD, GAA, GAB2, GABRA5, GABRD, GABRR3, GADD45GIP1, GAK, GALC, GALE, GALK1, GALK2, GALM, GALNS, GALNT12, GALNT2, GALNT3, GALNT6, GALNT7, GAN, GANAB, GAP43, GAPDH, GAPVD1, GARS1, GART, GAS6, GATD3, GATM, GBA1, GBA2, GBE1, GBF1
- GBP1, GBP2, GC, GCA, GCC2, GCLC, GCLM, GCN1, GCNA, GCSAML, GCSH, GDA, GDF15, GDF5, GDI1, GDI2, GDPD3, GEM, GEMIN4, GEN1, GET3, GFAP, GFM1, GFM2, GFPT1, GFPT2, GFUS, GGA1, GGA3, GGACT, GGCT, GGCX, GGH, GGPS1, GGT1, GGT2P, GGT5, GGT6, GHDC, GHITM, GIMAP1, GIMAP4, GIPC1, GIPC3, GIT1, GIT2, GJA1, GJB1, GJB2, GJB5
- GK, GLA, GLB1, GLG1, GLI2, GLIPR1, GLIPR2, GLMN, GLO1, GLOD4, GLRX, GLRX3, GLS, GLS2, GLTP, GLUD1, GLUD2, GLUL, GM2A, GMDS, GMFB, GMFG, GMIP, GMPPA, GMPPB, GMPR, GMPS, GNA11, GNA12, GNA13, GNA14, GNA15, GNAI1, GNAI2, GNAI3, GNAL, GNAO1, GNAQ, GNAS, GNAT1, GNAT2, GNAT3, GNAZ, GNB1, GNB2, GNB3, GNB4, GNE, GNG10, GNG11
- GNG12, GNG2, GNG4, GNG5, GNG7, GNL1, GNL2, GNPAT, GNPDA1, GNPDA2, GNPNAT1, GNS, GOLGA2, GOLGA3, GOLGA4, GOLGA7, GOLGA8J, GOLGB1, GOLIM4, GOLPH3, GOLPH3L, GOLT1B, GON4L, GORASP2, GOT1, GOT1L1, GOT2, GP1BA, GP1BB, GP2, GP5, GP6, GP9, GPA33, GPAA1, GPAT3, GPATCH1, GPATCH2, GPATCH8, GPC1, GPC4, GPC6, GPCPD1, GPD1L, GPD2, GPHN, GPI, GPLD1, GPM6A, GPNMB
- GPR101, GPR108, GPR155, GPR157, GPR158, GPR179, GPR19, GPR35, GPRC5A, GPRC5B, GPRC5C, GPS1, GPSM3, GPT, GPX1, GPX2, GPX3, GPX4, GPX7, GPX8, GRAMD1C, GRAMD4, GRB2, GRB7, GRHPR, GRIK5, GRIPAP1, GRK2, GRK3, GRK4, GRK6, GRM1, GRN, GRPEL1, GRSF1, GRWD1, GSDMA, GSDMB, GSDME, GSN, GSPT1, GSPT2, GSR, GSS, GSTA1, GSTCD, GSTK1, GSTM1, GSTM2, GSTM3
- GSTM4, GSTM5, GSTO1, GSTP1, GSTT1, GSTZ1, GTF3C1, GTF3C5, GTPBP1, GTPBP2, GUCA2B, GUCY1B1, GUCY2C, GUF1, GUSB, GYG1, GYPA, GYPC, GYS1, GZMK, GZMM, H1-0, H1-1, H1-2, H1-3, H1-4, H1-5, H1-6, H1-7, H1-8, H2AC1, H2AC12, H2AC14, H2AC15, H2AC18, H2AC20, H2AC21, H2AC25, H2AC4, H2AC6, H2AC7, H2AJ, H2AX, H2AZ1, H2AZ2, H2BC1, H2BC11, H2BC12, H2BC13, H2BC14
- H2BC15, H2BC17, H2BC18, H2BC21, H2BC26, H2BC3, H2BC5, H2BC7, H2BC9, H2BW2, H3-3A, H3-4, H3-5, H3C11, H3C15, H4C4, H4C7, H6PD, HAAO, HABP2, HACD2, HACD3, HADH, HADHA, HADHB, HAGH, HAL, HAPLN1, HARS1, HARS2, HAS1, HASPIN, HBA2, HBB, HBD, HBE1, HBG1, HBG2, HCCS, HCFC1, HCK, HCLS1, HCST, HDAC1, HDAC2, HDAC9, HDGF, HDHD2, HDHD3, HDLBP
- HEATR5A, HEATR5B, HEATR6, HEATR9, HEBP1, HEBP2, HECTD1, HECTD3, HEG1, HELQ, HELZ2, HEPH, HERC1, HERC2, HERC3, HERC4, HEXA, HEXB, HFE, HGD, HGF, HGFAC, HGH1, HGS, HIBADH, HIBCH, HIC2, HID1, HINT1, HINT2, HINT3, HIP1, HIP1R, HIVEP3, HK1, HK2, HK3, HLA-A, HLA-B, HLA-C, HLA-DMB, HLA-DPA1, HLA-DPB1, HLA-DQA1, HLA-DQA2, HLA-DQB1, HLA-DRA, HLA-DRB1, HLA-DRB3, HLA-DRB4
- HLA-DRB5, HLA-E, HLA-F, HLA-H, HLTF, HM13, HMBS, HMCN1, HMGA1, HMGA2, HMGB1, HMGB2, HMGB3, HMGCL, HMGCS1, HMGN3, HMGXB3, HMMR, HMOX1, HMOX2, HNRNPA0, HNRNPA1, HNRNPA1L2, HNRNPA2B1, HNRNPA3, HNRNPAB, HNRNPC, HNRNPCL1, HNRNPD, HNRNPDL, HNRNPF, HNRNPH1, HNRNPH2, HNRNPH3, HNRNPK, HNRNPL, HNRNPM, HNRNPR, HNRNPU, HNRNPUL2, HOOK1, HOOK3, HOXA4, HP, HPCA, HPCAL1, HPGD, HPN, HPR, HPRT1
- HPS3, HPSE, HPX, HRAS, HRG, HRNR, HS1BP3, HS2ST1, HSD11B1, HSD17B10, HSD17B11, HSD17B12, HSD17B2, HSD17B4, HSD17B6, HSDL2, HSP90AA1, HSP90AA2P, HSP90AB1, HSP90B1, HSPA12A, HSPA13, HSPA1A, HSPA1B, HSPA1L, HSPA2, HSPA4, HSPA4L, HSPA5, HSPA6, HSPA8, HSPA9, HSPB1, HSPB6, HSPBP1, HSPD1, HSPE1, HSPG2, HSPH1, HTATIP2, HTATSF1, HTRA1, HTRA2, HTT, HUNK, HUWE1, HVCN1, HYAL1, HYCC1, HYDIN
- HYOU1, IAH1, IARS1, IARS2, ICAM1, ICAM2, ICAM3, ICAM4, ICOSLG, IDE, IDH1, IDH2, IDH3A, IDH3B, IDH3G, IDI1, IDUA, IER3IP1, IFI16, IFI30, IFI35, IFIH1, IFIT3, IFITM1, IFITM2, IFITM3, IFNA2, IFT172, IFT46, IFT74, IGBP1, IGF1R, IGF2BP1, IGF2BP2, IGF2BP3, IGF2R, IGFALS, IGFBP2, IGFBP3, IGFBP5, IGFBP7, IGFN1, IGHA1, IGHA2, IGHG2, IGHG3, IGHM, IGKC, IGKV1-5, IGKV4-1
- IGLC1, IGLC2, IGLC3, IGLC7, IGLL5, IGLV1-40, IGLV1-44, IGLV2-11, IGLV2-14, IGLV3-21, IGSF10, IGSF3, IGSF8, IHO1, IKBIP, IKBKB, IKBKG, IL10, IL10RA, IL16, IL18BP, IL1RAP, IL1RL2, IL1RN, IL33, IL36G, IL36RN, IL3RA, IL4I1, IL6, IL6ST, ILDR2, ILF2, ILF3, ILK, ILVBL, IMMT, IMPA1, IMPA2, IMPDH1, IMPDH2, IMPG2, INF2, INMT, INO80, INO80B, INPP1, INPP4A, INPP4B, INPP5D
- INPPL1, INSL3, INSM1, INSM2, INSR, INSYN1, INTS12, INVS, IPCEF1, IPO11, IPO13, IPO4, IPO5, IPO7, IPO9, IQCC, IQCE, IQGAP1, IQGAP2, IQGAP3, IQSEC1, IRAG2, IRAK1, IREB2, IRF4, IRF5, IRGQ, IRS2, IRS4, ISG15, ISLR, ISOC1, ISOC2, IST1, ISYNA1, ITCH, ITFG1, ITGA1, ITGA10, ITGA11, ITGA2, ITGA2B, ITGA3, ITGA4, ITGA5, ITGA6, ITGA7, ITGAD, ITGAE, ITGAL
- ITGAM, ITGAV, ITGAX, ITGB1, ITGB1BP1, ITGB2, ITGB3, ITGB4, ITGB5, ITGB6, ITGB7, ITGB8, ITIH1, ITIH2, ITIH3, ITIH4, ITIH5, ITK, ITM2B, ITPA, ITPR1, ITPR2, ITPR3, ITPRID2, ITSN1, ITSN2, IVD, IVL, JAG1, JAK1, JAK2, JAK3, JAM3, JCAD, JCHAIN, JOSD2, JPH2, JPH3, JUP, KALRN, KANK2, KARS1, KAT14, KAT6A, KCMF1, KCNAB2, KCNG2, KCNJ5, KCNK6, KCNMA1
- KCNN4, KCNQ5, KCTD12, KDELR2, KDM1A, KDM2B, KDM3B, KDM4C, KDM5A, KDM5C, KDSR, KEAP1, KEL, KGD4, KHDRBS1, KHSRP, KIAA0930, KIAA1217, KICS2, KIDINS220, KIF11, KIF13A, KIF13B, KIF14, KIF15, KIF18A, KIF1A, KIF1C, KIF20A, KIF20B, KIF21A, KIF21B, KIF23, KIF27, KIF2A, KIF2C, KIF3B, KIF4A, KIF4B, KIF5A, KIF5B, KIF5C, KIF7, KIF9, KIFC3, KIRREL1, KIT, KL, KLC1, KLC2
- KLF11, KLF16, KLF5, KLHDC10, KLHL25, KLHL32, KLHL7, KLHL8, KLK11, KLK2, KLK3, KLK5, KLK6, KLK9, KLKB1, KMT2B, KMT2C, KMT2D, KMT2E, KMT5B, KNG1, KNTC1, KPNA1, KPNA2, KPNA3, KPNA4, KPNA5, KPNA6, KPNB1, KPRP, KRAS, KRCC1, KRR1, KRT1, KRT10, KRT12, KRT13, KRT14, KRT15, KRT16, KRT17, KRT18, KRT19, KRT2, KRT20, KRT24, KRT25, KRT26, KRT27, KRT28
- KRT3, KRT31, KRT33A, KRT33B, KRT34, KRT35, KRT36, KRT38, KRT4, KRT5, KRT6A, KRT6B, KRT6C, KRT7, KRT71, KRT72, KRT73, KRT74, KRT75, KRT76, KRT77, KRT78, KRT79, KRT8, KRT80, KRT81, KRT82, KRT83, KRT84, KRT85, KRT86, KRT9, KRTAP2-1, KRTAP3-2, KRTAP3-3, KRTAP9-1, KTN1, KYAT3, KYNU, L1CAM, L1TD1, L3MBTL4, LACTB, LACTB2, LAD1, LAMA1, LAMA2, LAMA3, LAMA4, LAMA5
- LAMB1, LAMB2, LAMC1, LAMP1, LAMP2, LAMTOR1, LAMTOR2, LAMTOR3, LAMTOR4, LANCL1, LANCL2, LAP3, LAPTM4B, LARP1, LARP4, LARP4B, LARP6, LARS1, LARS2, LASP1, LBP, LBR, LCAT, LCE3C, LCK, LCN1, LCN2, LCP1, LDAF1, LDAH, LDB1, LDB2, LDB3, LDHA, LDHAL6A, LDHAL6B, LDHB, LDLRAP1, LETM1, LGALS1, LGALS3, LGALS3BP, LGALS4, LGALS7B, LGALS9, LGALS9B, LGALSL, LGMN, LGR5, LGSN
- LHCGR, LIFR, LILRA6, LILRB1, LILRB2, LILRB3, LILRB4, LIMA1, LIMCH1, LIMD2, LIMK1, LIMS1, LIN7A, LIN7B, LIN7C, LIPA, LIX1L, LLGL1, LLGL2, LMAN1, LMAN2, LMF2, LMNA, LMNB1, LMO7, LMTK2, LNPEP, LONP1, LONP2, LONRF1, LOX, LOXL2, LPAR1, LPAR2, LPCAT1, LPCAT2, LPCAT3, LPCAT4, LPGAT1, LPP, LPXN, LRATD1, LRATD2, LRBA, LRCH1, LRCH4, LRG1, LRIF1, LRP1, LRP1B
- LRP2, LRP3, LRP5, LRP6, LRPAP1, LRPPRC, LRRC1, LRRC10, LRRC15, LRRC17, LRRC25, LRRC30, LRRC32, LRRC40, LRRC43, LRRC45, LRRC47, LRRC57, LRRC59, LRRC8A, LRRC8C, LRRC8D, LRRC8E, LRRFIP1, LRRFIP2, LRRIQ1, LRRK1, LRRK2, LRRN4, LRRN4CL, LRRTM2, LRTM2, LSAMP, LSM12, LSM14B, LSM3, LSM5, LSM6, LSP1, LSR, LSS, LTA4H, LTBP1, LTBP2, LTF, LTN1, LUC7L, LUC7L2, LUM, LUZP1
- LUZP6, LVRN, LXN, LY75, LYN, LYPLA1, LYPLA2, LYPLAL1, LYST, LYVE1, LYZ, LZTR1, LZTS2, M6PR, MAB21L2, MAB21L4, MACC1, MACF1, MACO1, MACROH2A1, MACROH2A2, MAD1L1, MAEA, MAFF, MAGEA10, MAGEA3, MAGEA4, MAGEA6, MAGED2, MAGI3, MAGT1, MAIP1, MALT1, MAN1A1, MAN1B1, MAN1C1, MAN2A1, MAN2B1, MAN2B2, MAN2C1, MANF, MAOA, MAOB, MAP1A, MAP1B, MAP1LC3B, MAP1S, MAP2K1, MAP2K2, MAP2K4
- MAP2K6, MAP3K1, MAP3K15, MAP3K4, MAP3K5, MAP3K6, MAP3K9, MAP4, MAP4K4, MAP7D1, MAP7D2, MAP7D3, MAPK1, MAPK10, MAPK11, MAPK13, MAPK14, MAPK3, MAPK8, MAPK8IP3, MAPK9, MAPKAP1, MAPKAPK2, MAPKAPK3, MAPKBP1, MAPRE1, MAPRE2, MAPT, MARCKS, MARCKSL1, MARK2, MARS1, MARVELD3, MASP1, MASP2, MAST2, MAT2A, MAT2B, MATN3, MATR3, MB, MBL2, MBLAC2, MBNL1, MBOAT7, MCAM, MCCC1, MCCC2, MCEMP1, MCF2